MNXR160220: Phosphonoaldehyde dehydrogenase NADH

Reaction: Phosphonoacetaldehyde (MNXM1093688) + NADH (MNXM10) + O2 (MNXM735438) = Phosphonoacetate (MNXM1093976) + NAD(+) (MNXM8) + H2O (WATER)
Not balanced or not checked.
Compounds:
- Phosphonoacetaldehyde (MNXM1093688; biggM:pald)
- NADH (MNXM10; chebi:57945), C21H27N7O14P2, charge -2, SMILES NC(=O)C1=CN([C@@H]2O[C@H](COP(=O)([O-])OP(=O)([O-])OC[C@H]3O[C@@H](N4C=NC5=C4N=CN=C5N)[C@H](O)[C@@H]3O)[C@@H](O)[C@H]2O)C=CC1
- O2 (MNXM735438; chebi:15379), O2, charge 0, SMILES O=O
- Phosphonoacetate (MNXM1093976; biggM:phnac)
- NAD(+) (MNXM8; chebi:57540), C21H26N7O14P2, charge -1, SMILES NC(=O)C1=CC=C[N+]([C@@H]2O[C@H](COP(=O)([O-])OP(=O)([O-])OC[C@H]3O[C@@H](N4C=NC5=C4N=CN=C5N)[C@H](O)[C@@H]3O)[C@@H](O)[C@H]2O)=C1
- H2O (WATER; mnx:WATER), H2O, charge 0, SMILES [H]O[H]

The same reaction in each source database:
- BiGG PALDO2 (Phosphonoaldehyde dehydrogenase NADH): H2O H2O + Nicotinamide adenine dinucleotide + Phosphonoacetate = Nicotinamide adenine dinucleotide - reduced + O2 O2 + Phosphonoacetaldehyde
